MNXR196824: indole-3-acetate monooxygenase

Reaction: NADH + H(+) + (indol-3-yl)acetate + O2 = 2-oxindole-3-acetate + NAD(+) + H2O
Mass and charge balanced.
Compounds:
- NADH (MNXM10; chebi:57945), C21H27N7O14P2, charge -2, SMILES NC(=O)C1=CN([C@@H]2O[C@H](COP(=O)([O-])OP(=O)([O-])OC[C@H]3O[C@@H](N4C=NC5=C4N=CN=C5N)[C@H](O)[C@@H]3O)[C@@H](O)[C@H]2O)C=CC1
- H(+) (MNXM1; mnx:PROTON), H, charge 1, SMILES [H+]
- (indol-3-yl)acetate (MNXM383; chebi:30854), C10H8NO2, charge -1, SMILES O=C([O-])CC1=CNC2=C1C=CC=C2
- O2 (MNXM735438; chebi:15379), O2, charge 0, SMILES O=O
- 2-oxindole-3-acetate (MNXM1363657; chebi:188445), C10H8NO3, charge -1, SMILES O=C([O-])CC1C(=O)NC2=C1C=CC=C2
- NAD(+) (MNXM8; chebi:57540), C21H26N7O14P2, charge -1, SMILES NC(=O)C1=CC=C[N+]([C@@H]2O[C@H](COP(=O)([O-])OP(=O)([O-])OC[C@H]3O[C@@H](N4C=NC5=C4N=CN=C5N)[C@H](O)[C@@H]3O)[C@@H](O)[C@H]2O)=C1
- H2O (WATER; mnx:WATER), H2O, charge 0, SMILES [H]O[H]
EC numbers: 1.14.13.235 (indole-3-acetate monooxygenase)

The same reaction in each source database:
- ModelSEED rxn41468: NADH + O2 + H+ + Indoleacetate = H2O + NAD + (2-hydroxy-1H-indol-3-yl)acetate
